colchicine biosynthesis

Organisms with evidence: Colchicum autumnale
Source: PlantCyc 17.0

Identifier: PWY-5846
Pathway class: Tropane Alkaloid Biosynthesis

Summary:
Colchicine is an antimitotic agent that has been traditionally used as drug for gout. It is also a FAO approved drug for the treatment of the gout disease. Many derivatives of colchicine are also potential anticancer drugs in various stages of testing for efficacy. The unusual tropolone ring of these compounds makes chemical synthesis a difficult task. The biosynthesis is poorly understood, though the entire enzyme complement required to carry out the main biosynthetic steps seem to be present in the microsome preparations. It is extensively used cytological research.

Steps:
1. (S)-autumnaline + a reduced [NADPH-hemoprotein reductase] + dioxygen => (S)-isoandrocymbine + an oxidized [NADPH-hemoprotein reductase] + H2O (EC 1.14.19; RXN-9206)
   enzyme: isoandrocymbine cytochrome P-450 reductase [Colchicum autumnale], gene not recorded. Note: Microsomal preparations from seeds of colchicine autumnale were assayed for enzyme activity after separation on TLC. The phenol oxidative coupling of autumnaline to yield isoandrocymbine is shown to be catalyzed by cytochrome P-450 enzyme systems.
2. S-adenosyl-L-methionine + (S)-isoandrocymbine => H+ + O-methylandrocymbine + S-adenosyl-L-homocysteine (EC 2.1.1; RXN-9207)
   enzyme: methylandrocymbine O-methyltransferase [Colchicum autumnale], gene not recorded. Note: Microsomal preparation from seeds of C.autumnale were assayed and separated on TLC. The enzyme fractions were shown to catalyze the conversion of isoandrocymbine to O-methylandrocymbine. The O-methylation at C-3 was done by a SAM dependent methyltransferase in the microsomal preparation.
3. O-methylandrocymbine + dioxygen => N-formyldemecolcine + H2O (EC 1.14.13; RXN-13556)
   no enzyme is linked to this step in the database
4. N-formyldemecolcine + H2O => demecolcine + formate (EC 3.5.1; RXN-13557)
   no enzyme is linked to this step in the database
5. demecolcine + NADPH + dioxygen + H+ => deacetylcolchicine + NADP+ + H2O + formaldehyde (EC 1.14.13; RXN-9209)
   no enzyme is linked to this step in the database
6. deacetylcolchicine + acetyl-CoA => H+ + (S)-colchicine + coenzyme A (EC 2.3.1; RXN-9210)
   enzyme: colchicine N-acetyltransferase [Colchicum autumnale], gene not recorded. Note: Microsomal preparations of seeds from C. autumnale were assayed for enzyme activity and fractions were separated by TLC. The enzyme fractions showed that deactylcolchicine was N-acetylated to colchicine by N-acetyltransferase activity present in the microsomal preparation
